Deciphering the Roles of Metformin in Alzheimer’s Disease: A Snapshot
Deciphering the Roles of Metformin in Alzheimer’s Disease: A Snapshot. Wang Liao, et al. Front Pharmacol. 2021;12:728315. PMC8829062, F1

Main potential AMPK-dependent molecule mechanisms involved in the neuroprotective effects of metformin against AD pathology. Most presented mechanistic studies have implied an AMPK-dependent neuroprotective action of metformin against AD. The regulation of AMPK/mTOR/S6K/BACE1 signaling pathway by metformin can result in a reduction in Aβ production, thus decreasing Aβ toxicity. AMPK activation can also suppress the activation of the NF-κB pathway, which is regarded as the central signaling pathway involved in AD neuroinflammation. Moreover, the increased activation of caspase cascade, which is involved in the apoptosis-mediated neurodegeneration, and the impairment of mitochondrial function and morphology induced by Aβ can be inhibited by metformin in an AMPK-dependent manner. AMPK, AMP-activated protein kinase; APP, amyloid precursor protein; Aβ, amyloid-β; BACE1, β-site APP cleaving enzyme-1; mTOR, mechanistic target of rapamycin; NF-κB, Nuclear factor-kappa B; S6K, ribosomal S6 kinase.

Candidate Homo sapiens genes, from OCR of the figure and alias matching: APP, BACE1, MTOR
